iJN678: Oxidative phosphorylation
Organism: Synechocystis sp. PCC 6803
17 reactions and 60 genes.

1. NADH dehydrogenase (ubiquinone-8 ) (NADH5)
   H+ + NADH + Ubiquinone-8 => NAD+ + Ubiquinol-8  (cytosol)
   Genes: ndh or ndh or ndh or ndhB
   Rhea 29109, 29107; MetaNetX MNXR101872

2. NADH dehydrogenase 2 (plastoquinone-8) (tilacoide) (NDH2_syn)
   H+ [cytosol] + NADH [cytosol] + Plastoquinone [thylakoid] => NAD+ [cytosol] + Plastoquinol [thylakoid]
   Genes: ndh or ndh or ndh
   MetaNetX MNXR101926

3. Succinate dehydrogenase (tilacoild) (SUCDu_syn)
   Plastoquinone [thylakoid] + Succinate [cytosol] => Fumarate [cytosol] + Plastoquinol [thylakoid]
   Genes: frdA and sdhB and sdhB
   MetaNetX MNXR104632

4. Inorganic diphosphatase (PPA), EC 3.6.1.1
   H2O + Diphosphate => H+ + 2 Phosphate  (cytosol)
   Genes: ppa
   Rhea 24577, 24576; KEGG R00004; MetaNetX MNXR100808

5. Polyphosphate kinase (PPK2)
   ATP + Diphosphate <=> ADP + Inorganic triphosphate  (cytosol)
   Genes: ppk

6. NAD(P)H dehydrogenase (plastoquinone-8 & 3 protons) (tilacoide) (NDH1_1u)
   4 H+ [cytosol] + NADPH [cytosol] + Plastoquinone [thylakoid] => 3 H+ [thylakoid] + NADP+ [cytosol] + Plastoquinol [thylakoid]
   Genes: (ndhD or ndhD2) and ndhF and ndhA and ndhB and ndhC and ndhE and ndhG and ndhH and ndhI and ndhJ and (ndhK or sll8031) and slr1623 and sll1262 and sll1220 and hoxF and hoxU
   MetaNetX MNXR101922

7. ATP synthase (four protons for one ATP) (periplasm) (ATPS4rpp_1)
   3 ADP [cytosol] + 14 H+ [periplasm] + 3 Phosphate [cytosol] => 3 ATP [cytosol] + 3 H2O [cytosol] + 11 H+ [cytosol]
   Genes: atpI and atpG and atpF and atpA and atpD and atpC and atpB and atpE and atpH and atp1
   MetaNetX MNXR96137

8. ATP synthetase(u) (ATPSu)
   3 ADP [cytosol] + 14 H+ [thylakoid] + 3 Phosphate [cytosol] => 3 ATP [cytosol] + 3 H2O [cytosol] + 11 H+ [cytosol]
   Genes: atpI and atpG and atpF and atpA and atpD and atpC and atpB and atpE and atpH and atp1
   MetaNetX MNXR96137

9. NAD(P)H dehydrogenase (plastoquinone-8 & 3 protons) (tilacoide) (NDH1_2u)
   4 H+ [cytosol] + NADH [cytosol] + Plastoquinone [thylakoid] => 3 H+ [thylakoid] + NAD+ [cytosol] + Plastoquinol [thylakoid]
   Genes: (ndhD or ndhD2) and ndhF and ndhA and ndhB and ndhC and ndhE and ndhG and ndhH and ndhI and ndhJ and (ndhK or sll8031) and slr1623 and sll1262 and sll1220 and hoxF and hoxU
   MetaNetX MNXR101923

10. Succinate dehydrogenase (irreversible) (SUCDi)
   Ubiquinone-8 + Succinate => Fumarate + Ubiquinol-8  (cytosol)
   Genes: frdA and sdhB and sdhB
   Rhea 29190, 29189; MetaNetX MNXR99641

11. Cytochrome oxidase bd (plastocianine-8  2 protons) (periplasm) (CYTBDpp_1)
   0.5 O2 + Plastoquinol => H2O + Plastoquinone  (periplasm)
   Genes: cydA and cydB
   MetaNetX MNXR97033

12. NAD(P)H dehydrogenase (plastoquinone-8 & 3 protons) (periplasm) (NDH1_2p)
   4 H+ [cytosol] + NADH [cytosol] + Plastoquinone [periplasm] => 3 H+ [periplasm] + NAD+ [cytosol] + Plastoquinol [periplasm]
   Genes: (ndhD or ndhD2) and ndhF and ndhA and ndhB and ndhC and ndhE and ndhG and ndhH and ndhI and ndhJ and (ndhK or sll8031) and slr1623 and sll1262 and sll1220 and hoxF and hoxU
   MetaNetX MNXR101923

13. Cytochrome b6/f complex periplasm (CBFC2pp)
   2 Ferricytochrome c6 [periplasm] + 2 H+ [cytosol] + Plastoquinol [periplasm] => 2 Ferrocytochrome c6 [periplasm] + 4 H+ [periplasm] + Plastoquinone [periplasm]
   Genes: petA and petB and petC and petC and petC and petD and petE and petG and ssl3803 and petM and ycf6 and cpcA and cpcB and cpcC and cpcC and cpcD and cpcE and cpcF and cpcG and cpcG and apcA and apcB and apcC and apcD and apcE and apcF
   MetaNetX MNXR96464

14. Cytochrome c oxidase, synechocystis (2 protons) (CYO1bpp_syn)
   2 Ferrocytochrome c6 [periplasm] + 4 H+ [cytosol] + 0.5 O2 [periplasm] => 2 Ferricytochrome c6 [periplasm] + H2O [periplasm] + 2 H+ [periplasm]
   Genes: (ctaD or ctaD) and (ctaC or ctaC) and (ctaE or ctaE)
   MetaNetX MNXR96968

15. NAD(P)H dehydrogenase (plastoquinone-8 & 3 protons) (periplasm) (NDH1_1p)
   4 H+ [cytosol] + NADPH [cytosol] + Plastoquinone [periplasm] => 3 H+ [periplasm] + NADP+ [cytosol] + Plastoquinol [periplasm]
   Genes: (ndhD or ndhD2) and ndhF and ndhA and ndhB and ndhC and ndhE and ndhG and ndhH and ndhI and ndhJ and (ndhK or sll8031) and slr1623 and sll1262 and sll1220 and hoxF and hoxU
   MetaNetX MNXR101922

16. Cytochrome b6/f complex periplasm (CBFCpp)
   2 H+ [cytosol] + 2 Plastocyanin(Cu2+) [periplasm] + Plastoquinol [periplasm] => 4 H+ [periplasm] + 2 Plastocyanin(Cu+) [periplasm] + Plastoquinone [periplasm]
   Genes: petA and petB and petC and petC and petC and petD and petE and petG and ssl3803 and petM and ycf6 and cpcA and cpcB and cpcC and cpcC and cpcD and cpcE and cpcF and cpcG and cpcG and apcA and apcB and apcC and apcD and apcE and apcF
   MetaNetX MNXR96463

17. Cytochrome c oxidase, synechocystis (2 protons periplasm) (CYO1b2pp_syn)
   4 H+ [cytosol] + 0.5 O2 [periplasm] + 2 Plastocyanin(Cu+) [periplasm] => H2O [periplasm] + 2 H+ [periplasm] + 2 Plastocyanin(Cu2+) [periplasm]
   Genes: (ctaD or ctaD) and (ctaC or ctaC) and (ctaE or ctaE)
   MetaNetX MNXR96967

Genes: cydA, cydB, ndh, ndhB, frdA, sdhB, ppa, ppk, ndhD, ndhD2, ndhF, ndhA, ndhC, ndhE, ndhG, ndhH, ndhI, ndhJ, ndhK, sll8031, slr1623, sll1262, sll1220, hoxF, hoxU, ctaD, ctaC, ctaE, atpI, atpG, atpF, atpA, atpD, atpC, atpB, atpE, atpH, atp1, petA, petB, petC, petD, petE, petG, ssl3803, petM, ycf6, cpcA, cpcB, cpcC, cpcD, cpcE, cpcF, cpcG, apcA, apcB, apcC, apcD, apcE, apcF